Sphingosine 1-phosphate receptor 4 (gene S1PR4, UniProt O95977, HMDBP02561, locus 19p13.3); also called Endothelial differentiation G-protein coupled receptor 6, S1P receptor 4, S1P receptor Edg-6, S1P4, Sphingosine 1-phosphate receptor Edg-6

Organism: Homo sapiens
Type: enzyme
Location: Cell membrane; Multi-pass membrane protein
General function: Involved in G-protein coupled receptor protein signaling pathway
Specific function: Receptor for the lysosphingolipid sphingosine 1- phosphate (S1P). S1P is a bioactive lysophospholipid that elicits diverse physiological effect on most types of cells and tissues. May be involved in cell migration processes that are specific for lymphocytes
Domains: 7tm_1 (PF00001)

Associated metabolites
Sphingosine

Gene Ontology
Component: cell part; membrane part; intrinsic to membrane; integral to membrane
Function: receptor activity; transmembrane receptor activity; g-protein coupled receptor activity; bioactive lipid receptor activity; lysosphingolipid and lysophosphatidic acid receptor activity; molecular transducer activity; signal transducer activity
Process: cell surface receptor linked signaling pathway; g-protein coupled receptor protein signaling pathway; signaling pathway; signaling

References
PMID 15489334, PMID 9790765, PMID 10679247, PMID 10753843, PMID 17443712